# Prkdc (protein kinase, DNA activated, catalytic polypeptide)

Organism: Mus musculus
Source: PhosphoSitePlus regulatory sites

Modified sites with a known effect (2):
- S2053 phosphorylation: VQSYSYSsQDRKPTT | domain DNAPKcs_CC3 | process: DNA repair, induced | protein binding: Ku80 (induced) | note: promoting S2053 phosphorylation; contributes to the synergy between XLF and DNA-PKcs in end-ligation, sites have distinct moderate roles in NHEJ | PMID 28329681; 37307443
- T2605 phosphorylation: LTPMFIEtQASPSIL | domain DNAPKcs_CC5 | process: DNA repair, induced | note: contributes to the synergy between XLF and DNA-PKcs in end-ligation, sites have distinct moderate roles in NHEJ | PMID 37307443

Protein type: DNA repair, damage; EC 2.7.11.1; KINASE; Kinase, protein; Nucleolus; Protein kinase, Ser/Thr (non-receptor); Protein kinase, atypical
UniProt: P97313
